Pathway figure: Immune suppression of Tregs via trans-endocytosis of CD80/86 from APCs
Paper: Combinational immunotherapy based on immune checkpoints inhibitors in small cell lung cancer: is this the beginning to reverse the refractory situation?. Haoyue Guo, et al. J Thorac Dis. 2020 Oct;12(10):6070-6089. PMC7656422, F1
Text mining of the figure suggests these Homo sapiens genes: CD80, CD86, CD28
Text mining of the figure suggests these Mus musculus genes: Cd80, Cd86, Cd28

Caption: The immune suppression of Tregs via trans-endocytosis of CD80/86 from APCs. Upon activation by the combination of CTLA-4: CD80/86, Tregs will endocytose CD80/86 on the surface of antigen presentation cells (APC), the binding receptor of the costimulatory receptor CD28 on naïve T cells. Therefore, the activated pathway of naïve T cells is blocked.
